Drug: Brinzolamide and brimonidine tartrate
KEGG drug D10854
Also called: Simbrinza (TN); Ailamide (TN)

[Properties]
Component: Brinzolamide, Brimonidine tartrate

[Efficacy]
Antiglaucoma

[Diseases]
Open-angle glaucoma

[Class]
Ophthalmic agent
DG03201  Intraocular pressure lowering agent

[Classification]
Anatomical Therapeutic Chemical (ATC) classification > S SENSORY ORGANS > S01 OPHTHALMOLOGICALS > S01E ANTIGLAUCOMA PREPARATIONS AND MIOTICS > S01EC Carbonic anhydrase inhibitors > S01EC54 Brinzolamide, combinations
USP drug classification > Ophthalmic Agents > Ophthalmic Agents, Combinations > Brimonidine Tartrate/ Brinzolamide
Therapeutic category of drugs in Japan > 1  Agents affecting nervous system and sensory organs > 13  Agents affecting sensory organs > 131  Ophthalmic agents > 1319  Others
Drug groups > Ophthalmic agent > DG03201  Intraocular pressure lowering agent
Drug classes > Ophthalmic agent > DG03201  Intraocular pressure lowering agent
New drug approvals in Europe [br08329.html] > European public assessment reports (EPAR) authorised medicine

[Comment]
Ocular hypertension, Glaucoma, open-angle
Therapeutic category: 1319
ATC code: S01EC54
Product: D10854<JP/US>

[Cross-references]
PubChem: 319902654
